Cortodoxone
Danio rerio, Comparative Toxicogenomics Database, MeSH D003350

Effects on cell and tissue processes:
- [bisphenol AF affects steroid metabolic process] which results in increased secretion of Cortodoxone, in Gonads (PMID 36801538)
- [fluorene-9-bisphenol affects steroid metabolic process] which affects the secretion of Cortodoxone, in Gonads (PMID 36801538)
